EC 2.4.2.7: adenine phosphoribosyltransferase (BRENDA) (part 3 of 4)

Protein in Saccharolobus solfataricus: studied in [Hansen 2014]; gpT-1 (Q97W95) [Jensen 2015]
Substrates and products in Saccharolobus solfataricus: adenine + 5-phospho-alpha-D-ribose 1-diphosphate -> AMP + diphosphate (strong preference for adenine as substrate over the 6-oxopurine bases, hypoxanthine and guanine) [Hansen 2014]; adenine + 5-phospho-alpha-D-ribose 1-diphosphate -> AMP + diphosphate [Jensen 2015]
Metals and ions in Saccharolobus solfataricus: Mg2+ (required, high concentration of Mg2+ inhibit the reaction with a Ki = 5.4 mM) [Jensen 2015]
Inhibitors (-) in Saccharolobus solfataricus: ADP (is a much stronger inhibitor than ATP at pH 4.5, but has virtually no effect on activity at neutral pH) [Hansen 2014]; AMP [Hansen 2014]; ATP [Hansen 2014]; adenine [Jensen 2015]; ADP (the inhibitor binds like the product AMP with both the alpha- and beta-phosphates occupying the 5'-phosphoribosyl binding site) [Jensen 2015]; Mg2+ (required, high concentration of Mg2+ inhibited the reaction with a Ki = 5.4 mM) [Jensen 2015]
Ki in Saccharolobus solfataricus: 0.019 mM for ADP (60°C, pH 4.1) [Hansen 2014]; 0.177 mM for AMP (60°C, pH 4.1) [Hansen 2014]; 0.3 mM for AMP (60°C, pH 7.5) [Hansen 2014]; 0.344 mM for ATP (60°C, pH 4.1) [Hansen 2014]; 0.574 mM for ATP (60°C, pH 7.5) [Hansen 2014]; 3.2 mM for ADP (60°C, pH 7.5) [Hansen 2014]; 0.011 mM for adenine (pH 7.5, 60°C) [Jensen 2015]; 5.4 mM for Mg2+ (pH and temperature not specified in the publication) [Jensen 2015]
KM in Saccharolobus solfataricus: 0.0004 mM for adenine (60°C, pH 7.4) [Jensen 2015]; 0.00059 mM for adenine (36°C, pH 7.5) [Jensen 2015]; 0.0013 mM for adenine (36°C, pH 7.9) [Jensen 2015]; 0.0106 mM for adenine (60°C, pH 4.1) [Jensen 2015]; 0.0219 mM for 5-phospho-alpha-D-ribose 1-diphosphate (60°C, pH 4.1) [Jensen 2015]; 0.115 mM for 5-phospho-alpha-D-ribose 1-diphosphate (60°C, pH 7.4) [Jensen 2015]
kcat in Saccharolobus solfataricus: 5 s-1 for 5-phospho-alpha-D-ribose 1-diphosphate (60°C, pH 4.1) [Jensen 2015]; 5.3 s-1 for adenine (60°C, pH 4.1) [Jensen 2015]; 5.4 s-1 for adenine (60°C, pH 7.4) [Jensen 2015]; 7.2 s-1 for 5-phospho-alpha-D-ribose 1-diphosphate (60°C, pH 7.4) [Jensen 2015]
Variants in Saccharolobus solfataricus: D99N (mutant enzyme has very low activity) [Hansen 2014]
Subunits in Saccharolobus solfataricus: dimer (2 * 24200, SDS-PAGE) [Hansen 2014]; dimer (the enzyme forms dimers in solution and in the crystals) [Jensen 2015]
Molecular weight in Saccharolobus solfataricus: 24200 Da (2 * 24200, SDS-PAGE) [Hansen 2014]; 45000 Da (gel filtration) [Hansen 2014]
pH optimum in Saccharolobus solfataricus: 4.5 (the enzyme shows two pH optima, i.e., around 8 and 4.5. The activity of APRTase is considerably higher at pH 8 than pH 4.5, when assayed at 35°C, while the two activity peaks seems more equal, when assayed at 60°C) [Hansen 2014]; 7.5-8.5 (the enzyme shows two pH optima, i.e., around 8 and 4.5. The activity of APRTase is considerably higher at pH 8 than pH 4.5, when assayed at 35°C, while the two activity peaks seems more equal, when assayed at 60°C) [Hansen 2014]; 4 (the enzyme displays optima both at pH values around 4 and at pH 7-8) [Jensen 2015]; 7-8 (the enzyme displays optima both at pH values around 4 and at pH 7-8) [Jensen 2015]
pH range in Saccharolobus solfataricus: 3.5-9.5 (the enzyme is active over a wide pH range) [Jensen 2015]
Crystal structure in Saccharolobus solfataricus: four crystal structures: (1) a structure (the enzyme/Pi complex) refined at 2.4 A with inorganic phosphate or sulfate bound in the 5-phosphoribosyl binding pocket, (2) an adenine bound structure (the enzyme/adenine complex) refined at 2.4 A, which shows adenine together with phosphates both at the 5'-phosphoryl and PPi positions of the presumed PRPP binding site, (3) an AMP bound structure (the enzyme/AMP complex) refined at 2.4 A, and (4) an ADP bound structure (the enzyme/ADP complex), refined at 2.8 A containing the inhibitor ADP bound like AMP with both the alpha- and beta-phosphates occupying the 5'-phosphoribosyl binding site. No crystals of the enzyme in complex with 5-phosphoribosyl-alpha-1-pyrophosphate are obtained, likely because the enzyme catalyzes a slow breakdown of 5-phosphoribosyl-alpha-1-pyrophosphate to ribose 5-phosphate and PPi. The crystal structure suggests that the enzyme evolves from a 6-oxopurine phosphoribosyltransferase. The individual subunit adopts an overall structure that resembles a 6-oxopurine phosphoribosyltransferase (PRTase) more than known adenine phosphoribosyltransferases implying that adenine phosphoribosyltransferase functionality in Crenarchaeotae has its evolutionary origin in this family of 6-oxopurine phosphoribosyltransferases. The N-terminal two-thirds of the polypeptide chain folds as a traditional type I PRTase with a five-stranded beta-sheet surrounded by helices. The C-terminal third adopts an unusual three-helix bundle structure that together with the nucleobase-binding loop undergoes a conformational change upon binding of adenine and phosphate resulting in a slight contraction of the active site [Jensen 2015]
Cloning in Saccharolobus solfataricus: expressed in Escherichia coli [Hansen 2014]
Names used in Saccharolobus solfataricus: adenione PRTase [Hansen 2014]; APRTase [Hansen 2014, Jensen 2015]; apT [Hansen 2014]; gpT-1 [Hansen 2014]; SSO2342 [Hansen 2014]; SSO2342 (locus name) [Jensen 2015]

Protein in Escherichia coli: studied in [Hochstadt 1978, Sin 1972]
Reaction and mechanism in Escherichia coli: AMP + diphosphate = adenine + 5-phospho-alpha-D-ribose 1-diphosphate (ping-pong mechanism) [Hochstadt 1978]
Natural substrates and products in Escherichia coli: adenine + 5-phospho-alpha-D-ribose 1-diphosphate -> AMP + diphosphate (enzyme mediates the translocation of adenine into the cell as AMP) [Hochstadt 1978]; adenine + 5-phospho-alpha-D-ribose 1-diphosphate -> AMP + diphosphate (necessary for appropriate regulation of purine de novo biosynthesis) [Hochstadt 1978]
Substrates and products in Escherichia coli: 2,6-diaminopurine + 5-phospho-alpha-D-ribose 1-diphosphate -> 2,6-diaminopurine ribotide + diphosphate (specific for adenine or 2,6-diaminopurine) [Hochstadt 1978]; 5-amino-4-imidazolecarboxamide + 5-phospho-alpha-D-ribose 1-diphosphate -> 5-amino-4-imidazolecarboxamide ribotide + diphosphate (no activity) [Hochstadt 1978]; adenine + 5-phospho-alpha-D-ribose 1-diphosphate -> AMP + diphosphate (specific for adenine or 2,6-diamino-purine; product: 5'-AMP) [Hochstadt 1978]; adenine + 5-phospho-alpha-D-ribose 1-diphosphate -> AMP + diphosphate [Sin 1972]
Metals and ions in Escherichia coli: Ca2+ (inhibition) [Hochstadt 1978]; Mg2+ (required) [Hochstadt 1978]; Mg2+ (absolute requirement) [Hochstadt 1978]; Mg2+ (competitive to 5-phospho-alpha-D-ribose 1-diphosphate) [Hochstadt 1978]; Mg2+ (enzyme requires Mn2+ or Mg2+) [Hochstadt 1978]; Mg2+ (maximal activity if Mg2+ is twice the concentration of 5-phospho-alpha-D-ribose 1-diphosphate) [Hochstadt 1978]; activity absolutely depends on presence of divalent cations [Hochstadt 1978]
Activators (+) in Escherichia coli: nucleotides (effect is strongly influenced by pH, inhibition at pH 7.1: ATP, GMP, activation at pH 7.1: GTP, UMP, UTP, CMP, CTP, IMP, no effect at pH 7.1: AMP, inhibition at pH 8.0: AMP, ATP, GMP, GTP, UTP, CTP, IMP, no effect at pH 8.0: UMP, CMP) [Sin 1972]
Inhibitors (-) in Escherichia coli: AMP [Hochstadt 1978]; Ba2+ [Hochstadt 1978]; diphosphate [Hochstadt 1978]; nucleotides (higher concentrations of all 5'-nucleotides are most inhibitory, 6-OH purine nucleotides are moderately inhibitory, pyrimidine nucleotides are least inhibitory) [Hochstadt 1978]; Zn2+ [Hochstadt 1978]; AMP (competitive against 5-phospho-alpha-D-ribose 1-diphosphate) [Sin 1972]; nucleotides (effect is strongly influenced by pH, inhibition at pH 7.1: ATP, GMP, activation at pH 7.1: GTP, UMP, UTP, CMP, CTP, IMP, no effect at pH 7.1: AMP, inhibition at pH 8.0: AMP, ATP, GMP, GTP, UTP, CTP, IMP, no effect at pH 8.0: UMP, CMP) [Sin 1972]
Ki in Escherichia coli: 0.026 mM for AMP [Sin 1972]
KM in Escherichia coli: kinetics [Hochstadt 1978]; 0.02 mM for adenine [Hochstadt 1978]; 0.125 mM for 5-phospho-alpha-D-ribose 1-diphosphate (in presence of a 2fold excess of Mg2+) [Hochstadt 1978]; 0.0013 mM for adenine [Sin 1972]; 0.01 mM for 5-phospho-alpha-D-ribose 1-diphosphate [Sin 1972]
kcat in Escherichia coli: 9.33 s-1 for adenine (cosubstrate 5-phospho-alpha-D-ribose 1-diphosphate) [Hochstadt 1978]
Specific activity in Escherichia coli: 14 µmol/min/mg (purified enzyme) [Hochstadt 1978]
Localisation in Escherichia coli: membrane [Hochstadt 1978]
Molecular weight in Escherichia coli: 40000 Da (gel filtration) [Hochstadt 1978]
pH optimum in Escherichia coli: 7.8 [Hochstadt 1978]; 8 (around, broad, Escherichia coli) [Sin 1972]
Temperature optimum in Escherichia coli: 37 °C (assay at) [Hochstadt 1978, Sin 1972]
Thermal stability in Escherichia coli: 60 °C (5 min, stable) [Hochstadt 1978]; 50 °C (40 min, 5 mM MgCl2, more than 90% loss of activity, + 0.4 mM 5-phospho-alpha-D-ribose 1-diphosphate, 30% loss of activity) [Sin 1972]
Stability in Escherichia coli: instability after calcium phosphate gel treatment [Hochstadt 1978]; freezing and thawing have little effect on E. coli enzyme, but inactivate Mycoplasma mycoides enzyme [Sin 1972]
Storage in Escherichia coli: -20°C, purified enzyme, 2-3 weeks, considerable loss of activity [Hochstadt 1978]; -79°C, purified enzyme, 0.1 mg/ml protein, 0.1 M potassium phosphate buffer, pH 7, stable for several months [Hochstadt 1978]; -15°C, stable for months [Sin 1972]

Protein in Hevea brasiliensis: studied in [Gallois 1996]
Reaction and mechanism in Hevea brasiliensis: AMP + diphosphate = adenine + 5-phospho-alpha-D-ribose 1-diphosphate (mechanism) [Gallois 1996]
Natural substrates and products in Hevea brasiliensis: adenine + 5-phospho-alpha-D-ribose 1-diphosphate -> AMP + diphosphate [Gallois 1996]
Substrates and products in Hevea brasiliensis: no activity with hypoxanthine, guanine, cytosine [Gallois 1996]; xanthine + 5-phospho-alpha-D-ribose 1-diphosphate -> xanthosine 5'-phosphate + diphosphate [Gallois 1996]
Metals and ions in Hevea brasiliensis: Mg2+ (required) [Gallois 1996]; Mg2+ (Mg2+ most effective) [Gallois 1996]; Mg2+ (enzyme requires Mn2+ or Mg2+) [Gallois 1996]; Mn2+ (required) [Gallois 1996]; Mn2+ (best activating divalent cation) [Gallois 1996]; Mn2+ (activity depends on presence of divalent cations, Mn2+ or Mg2+ activates) [Gallois 1996]; no effect of K+, Na+, Fe3+, Ca2+ [Gallois 1996]; activity absolutely depends on presence of divalent cations [Gallois 1996]
Activators (+) in Hevea brasiliensis: no stimulation by ethylene [Gallois 1996]
Inhibitors (-) in Hevea brasiliensis: Ca2+ (no inhibition) [Gallois 1996]; Cu2+ (strong) [Gallois 1996]; diphosphate (no inhibition) [Gallois 1996]; no effect of a variety of sugars, amino acids, organic acids and nucleotides tested, except for AMP, have any effect on the enzyme activity; not affected by PO43- [Gallois 1996]; N-ethylmaleimide (strong, DTT or glutathione protect) [Gallois 1996]; Na+ (no inhibition) [Gallois 1996]; p-chloromercuribenzoate (complete inhibition at 1 mM, DTT or glutathione protect) [Gallois 1996]; SO42- (no inhibition) [Gallois 1996]; Zn2+ (strong) [Gallois 1996]
Ki in Hevea brasiliensis: 0.002 mM for Cu2+ [Gallois 1996]; 0.005 mM for Zn2+ [Gallois 1996]
KM in Hevea brasiliensis: 0.0038 mM for adenine [Gallois 1996]; 0.025 mM for 5-phospho-alpha-D-ribose 1-diphosphate [Gallois 1996]; 0.2 mM for Mn2+ [Gallois 1996]; 0.3 mM for Mg2+ [Gallois 1996]
Specific activity in Hevea brasiliensis: 2.2 µmol/min/mg (purified enzyme) [Gallois 1996]
Localisation in Hevea brasiliensis: cytosol [Gallois 1996]
Source tissue in Hevea brasiliensis: latex [Gallois 1996]
Subunits in Hevea brasiliensis: dimer (2 * 28000, SDS-PAGE) [Gallois 1996]
Molecular weight in Hevea brasiliensis: 28000 Da (2 * 28000, SDS-PAGE) [Gallois 1996]; 54000 Da (native PAGE) [Gallois 1996]
pH optimum in Hevea brasiliensis: 7 [Gallois 1996]
Temperature optimum in Hevea brasiliensis: 50-65 °C [Gallois 1996]

Protein in Triticum aestivum: studied in [Chen 1982]; APT1 (Q43199) [Xing 2005]
Natural substrates and products in Triticum aestivum: adenine + 5-phospho-alpha-D-ribose 1-diphosphate -> AMP + diphosphate (may play a role in maintaining the supply of adequate levels of active cytokinin) [Chen 1982]; adenine + 5-phospho-alpha-D-ribose 1-diphosphate -> AMP + diphosphate (key enzyme that converts AMP in the purine salvage pathway. TaAPT2 gene may be related to the fertility alteration and abortion of pollen development) [Xing 2005]
Substrates and products in Triticum aestivum: adenine + 5-phospho-alpha-D-ribose 1-diphosphate -> AMP + diphosphate [Chen 1982]; benzyladenine + 5-phospho-alpha-D-ribose 1-diphosphate -> benzyladenosine 5'-phosphate + diphosphate (N6-benzyladenine) [Chen 1982]; isopentenyladenine + 5-phospho-alpha-D-ribose 1-diphosphate -> isopentenyladenosine 5'-phosphate + diphosphate (N6-(delta-isopentenyl)adenine) [Chen 1982]; no substrate: hypoxanthine,guanine [Chen 1982]; N6-furfuryladenine + 5-phospho-alpha-D-ribose 1-diphosphate -> N6-furfuryladenosine 5'-phosphate + diphosphate [Chen 1982]
Metals and ions in Triticum aestivum: Ca2+ (activates) [Chen 1982]; Mg2+ (required) [Chen 1982]; Mg2+ (optimal concentration: 5 mM) [Chen 1982]; Mn2+ (activity depends on presence of divalent cations, Mn2+ or Mg2+ activates) [Chen 1982]
Inhibitors (-) in Triticum aestivum: Ca2+ (activation, competitive to Mg2+) [Chen 1982]; Hg2+ (complete inhibition at 5 mM) [Chen 1982]
KM in Triticum aestivum: 0.074 mM for adenine [Chen 1982]; 0.11 mM for N6-furfuryladenine [Chen 1982]; 0.13 mM for N6-(DELTA2-isopentenyl)adenine [Chen 1982]; 0.154 mM for N6-benzyladenine [Chen 1982]
Specific activity in Triticum aestivum: 0.0413 µmol/min/mg [Chen 1982]
Localisation in Triticum aestivum: cytosol [Chen 1982]
Source tissue in Triticum aestivum: germ [Chen 1982]; leaf (highest expression level in the flag leaf, lowest in the common leaves) [Xing 2005]; root [Xing 2005]; spikelet [Xing 2005]; stem [Xing 2005]
Molecular weight in Triticum aestivum: 23000 Da (gel filtration) [Chen 1982]
pH optimum in Triticum aestivum: 7.5 [Chen 1982]
Temperature optimum in Triticum aestivum: 37 °C (assay at) [Chen 1982]
Cloning in Triticum aestivum: TaAPT2 gene [Xing 2005]
Purification in Triticum aestivum: partial [Chen 1982]

Protein in Giardia intestinalis: Q967M2 [Sarver 2002, Shi 2002]
Reaction and mechanism in Giardia intestinalis: AMP + diphosphate = adenine + 5-phospho-alpha-D-ribose 1-diphosphate (forward reaction follows a random bi-bi mechanism) [Sarver 2002]; AMP + diphosphate = adenine + 5-phospho-alpha-D-ribose 1-diphosphate (mechanism) [Shi 2002]; AMP + diphosphate = adenine + 5-phospho-alpha-D-ribose 1-diphosphate (active site structure) [Shi 2002]
Substrates and products in Giardia intestinalis: adenine + 5-phospho-alpha-D-ribose 1-diphosphate <=> AMP + diphosphate (product: ordered substrate binding in the reverse reaction with AMP bound first followed by diphosphate) [Sarver 2002]; adenine + 5-phospho-alpha-D-ribose 1-diphosphate <=> AMP + diphosphate (substrate binding structure) [Shi 2002]
Metals and ions in Giardia intestinalis: Mg2+ (required) [Sarver 2002]; Mg2+ (1 Mg2+ is bound at the catalytic site) [Shi 2002]
Inhibitors (-) in Giardia intestinalis: AMP (competitive against 5-phospho-alpha-D-ribose 1-diphosphate; competitive against adenine) [Sarver 2002]; diphosphate (noncompetitive against 5-phospho-alpha-D-ribose 1-diphosphate) [Sarver 2002]
Ki in Giardia intestinalis: 0.018 mM for AMP (competitive versus 5-phosphoribose 1-diphosphate) [Sarver 2002]; 1.79 mM for diphosphate (versus 5-phosphoribose 1-diphosphate) [Sarver 2002]; 23.5 mM for AMP (competitive versus adenine) [Sarver 2002]
KM in Giardia intestinalis: kinetics [Sarver 2002]; 0.0042 mM for adenine [Sarver 2002]; 0.087 mM for AMP [Sarver 2002]; 0.143 mM for 5-phospho-alpha-D-ribose 1-diphosphate [Sarver 2002]; 0.45 mM for diphosphate [Sarver 2002]
kcat in Giardia intestinalis: 0.0095 s-1 for diphosphate [Sarver 2002]; 0.0095 s-1 for AMP [Sarver 2002]; 2.8 s-1 for adenine [Sarver 2002]; 2.8 s-1 for 5-phospho-alpha-D-ribose 1-diphosphate [Sarver 2002]
Specific activity in Giardia intestinalis: wild-type and mutant [Sarver 2002]
Variants in Giardia intestinalis: F25W (site-directed mutagenesis, tryptophan at the adenine binding site, kinetic constants similar to the wild-type) [Sarver 2002]
Subunits in Giardia intestinalis: x * 20000-20370, recombinant His-tagged enzyme, SDS-PAGE and DNA sequence determination [Sarver 2002]; dimer [Shi 2002]; three-dimensional structure, subunit structure [Shi 2002]
Crystal structure in Giardia intestinalis: enzyme, 10 mg/ml, in complex with 9-deazaadenine and sulfate or Mg-phosphoribosyldiphosphate, 50 mM Hepes, pH 6.0, 8 mM MgCl2, 1 mM DTT, 1:2 molar ratio of 9-deazaadenine and iminoribitol, 1 mM sodium diphosphate, after 45 min incubation preparation of crystallization drops, crystals are obtained from mother liquid 0.1 M sodium acetate, pH 4.6, 24% polyethylene glycol 4000, 0.2 M ammonium sulfate, 0.05 M urea, 18°C, X-ray diffraction structure analysis, hydrogen bond network in the complexes [Shi 2002]
Cloning in Giardia intestinalis: cloning and DNA sequence determination, expression in Escherichia coli BL21 cells as C-terminally His-tagged protein [Sarver 2002]
Purification in Giardia intestinalis: recombinant His-tagged enzyme from Escherichia coli [Sarver 2002]
Names used in Giardia intestinalis: structure analysis: different paths for adenine relative to other purine PRTases [Shi 2002]

Protein in Rattus norvegicus: studied in [Groth 1978, Kenimer 1975, Baranowska-Bosiacka 2009]
Natural substrates and products in Rattus norvegicus: adenine + 5-phospho-alpha-D-ribose 1-diphosphate -> AMP + diphosphate [Baranowska-Bosiacka 2009]
Substrates and products in Rattus norvegicus: adenine + 5-phospho-alpha-D-ribose 1-diphosphate -> AMP + diphosphate [Groth 1978, Kenimer 1975]
Metals and ions in Rattus norvegicus: Mg2+ (not required) [Kenimer 1975]; Mg2+ [Baranowska-Bosiacka 2009]
Inhibitors (-) in Rattus norvegicus: EDTA (reversible by 2-mercaptoethanol and excess Mg2+) [Kenimer 1975]; Hg2+ (reversed by 2-mercaptoethanol) [Kenimer 1975]; p-chloromercuribenzoate (reversed by 2-mercaptoethanol and excess Mg2+) [Kenimer 1975]; Pb2+ (moderately inhibits both the enzyme in erythrocytes even at very low concentrations, and participates in hemolysis, the intensity of which negatively correlates with the activity of phosphoribosyltransferases, APRT inhibition as one of the mechanisms of lead toxicity) [Baranowska-Bosiacka 2009]
KM in Rattus norvegicus: kinetics [Groth 1978]; 0.0008-0.001 mM for adenine [Groth 1978]; 0.005 mM for 5-phospho-alpha-D-ribose 1-diphosphate [Groth 1978]
Specific activity in Rattus norvegicus: 1.1 µmol/min/mg (purified enzyme) [Groth 1978, Kenimer 1975]; enzyme activity in erythrocyte lysate in presence or absence of Pb2+, overview [Baranowska-Bosiacka 2009]
Function in Rattus norvegicus: physiological function (the enzyme enables the reutilization of purine base adenine converting it to mononucleotide AMP, substrate for the synthesis of high-energy nucleotides) [Baranowska-Bosiacka 2009]
Source tissue in Rattus norvegicus: liver [Groth 1978, Kenimer 1975]; erythrocyte [Baranowska-Bosiacka 2009]
Subunits in Rattus norvegicus: x * 17500, SDS-PAGE [Groth 1978, Kenimer 1975]
Molecular weight in Rattus norvegicus: 17500 Da (x * 17500, SDS-PAGE) [Groth 1978, Kenimer 1975]; 22000 Da (sucrose density gradient sedimentation) [Groth 1978, Kenimer 1975]
pH optimum in Rattus norvegicus: pI: 5.65 [Kenimer 1975]; 10 [Kenimer 1975]; 7.4 (assay at) [Baranowska-Bosiacka 2009]
pH range in Rattus norvegicus: 5.5-10 (active over a broad range increasing progressively in activity from pH 5.5-10) [Groth 1978, Kenimer 1975]
Temperature optimum in Rattus norvegicus: 30 °C (assay at) [Groth 1978]; 37 °C (assay at) [Baranowska-Bosiacka 2009]
Stability in Rattus norvegicus: dialysis against 20 mM Tris-HCl, pH 7.5, 20 mM (NH4)2SO4 + 5 mM 2-mercaptoethanol inactivates [Kenimer 1975]; Mg2+ stabilizes [Kenimer 1975]
Storage in Rattus norvegicus: 2-4°C, purified enzyme in the ampholine gradient solution, half-life of 2-4 weeks, dilution inactivates [Groth 1978, Kenimer 1975]
Names used in Rattus norvegicus: APRT [Baranowska-Bosiacka 2009]

Protein in Saccharomyces cerevisiae: strain ATCC 24903 [Alfonzo-Garcia 1994]; APT1 (P49435) [Harris 2018]
Natural substrates and products in Saccharomyces cerevisiae: AMP + diphosphate -> adenine + 5-phospho-alpha-D-ribose 1-diphosphate [Harris 2018]
Substrates and products in Saccharomyces cerevisiae: adenine + 5-phospho-alpha-D-ribose 1-diphosphate -> AMP + diphosphate [Alfonzo-Garcia 1994]; 2,6-diaminopurine 5-phosphoribosyl nucleotide + diphosphate -> 2,6-diaminopurine + 5-phospho-alpha-D-ribose 1-diphosphate [Harris 2018]; AMP + diphosphate -> adenine + 5-phospho-alpha-D-ribose 1-diphosphate (adenine binds to only one of the two subunits, leaving the adjacent adenine-free binding pockets occupied by a symmetry-related Tyr107 side chain, suggesting subunit-sequential catalytic site activity) [Harris 2018]
Metals and ions in Saccharomyces cerevisiae: Mg2+ [Alfonzo-Garcia 1994]
Inhibitors (-) in Saccharomyces cerevisiae: D-2,5-dideoxy-2,5-imino-altritol 1,6-bisphosphate (D-DIAB, a iminoaltritol bis-phosphate, transition-state analogue inhibitor, enzyme interactions and binding structure analysis) [Harris 2018]; L-2,5-dideoxy-2,5-imino-altritol 1,6-bisphosphate (L-DIAB, a iminoaltritol bis-phosphate, enzyme binding structure analysis) [Harris 2018]; an enantiomeric pair of iminoaltritol bis-phosphates (L-DIAB and D-DIAB) is synthesized and shown to display inhibition of Saccharomyces cerevisiae adenine phosphoribosyltransferase (ScAPRT). Synthesis pathway, detailed overview. Crystallographic inhibitor binding analysis of L- and D-DIAB bound to the catalytic sites of ScAPRT demonstrates accommodation of both enantiomers by altered ring geometry and bis-phosphate catalytic site contacts [Harris 2018]
Ki in Saccharomyces cerevisiae: 0.0087 mM for D-2,5-dideoxy-2,5-imino-altritol 1,6-bisphosphate (pH 7.5, 25°C, recombinant enzyme) [Harris 2018]; 0.0149 mM for L-2,5-dideoxy-2,5-imino-altritol 1,6-bisphosphate (pH 7.5, 25°C, recombinant enzyme) [Harris 2018]
KM in Saccharomyces cerevisiae: the 2 separated forms of enzyme in gel filtration without Mg2+ give 2 Km values for 5-phosphoribose 1-diphosphate [Alfonzo-Garcia 1994]; 0.03 mM for 5-phospho-alpha-D-ribose 1-diphosphate (in presence of Mg2+) [Alfonzo-Garcia 1994]
Specific activity in Saccharomyces cerevisiae: 15.14 µmol/min/mg (purified enzyme) [Alfonzo-Garcia 1994]
Variants in Saccharomyces cerevisiae: E106L (site-directed mutagenesis, the mutant shows highly reduced kcat compared to wild-type) [Harris 2018]
Subunits in Saccharomyces cerevisiae: dimer (1 * 20000 + 1 * 34000, SDS-PAGE) [Alfonzo-Garcia 1994]
Molecular weight in Saccharomyces cerevisiae: 20000 Da (1 * 20000 + 1 * 34000, SDS-PAGE) [Alfonzo-Garcia 1994]; 34000 Da (1 * 20000 + 1 * 34000, SDS-PAGE) [Alfonzo-Garcia 1994]; 50000 Da (gel filtration, in absence of Mg2+ the enzyme elutes as 2 distinct forms) [Alfonzo-Garcia 1994]
pH optimum in Saccharomyces cerevisiae: 7.5 (assay at) [Harris 2018]
Temperature optimum in Saccharomyces cerevisiae: 25 °C (assay at) [Harris 2018]
Crystal structure in Saccharomyces cerevisiae: purified His-tagged recombinant enzyme in complex with inhibitors D-DIAB and L-DIAB, and also with adenine, X-ray diffraction structure determination and analysis of enzyme-inhibitor complexes at 1.78 A and 1.98 A resolution, respectively, modeling, structure comparisons [Harris 2018]
Cloning in Saccharomyces cerevisiae: recombinant expression of N-terminally His6-tagged enzyme [Harris 2018]
Purification in Saccharomyces cerevisiae: recombinant His-tagged wild-type and mutants from Escherichia coli [Alfonzo-Garcia 1994]; recombinant N-terminally His6-tagged enzyme by nickel affinity chromatography [Harris 2018]
Names used in Saccharomyces cerevisiae: APRT1 [Harris 2018]; ScAPRT [Harris 2018]

Protein in Schizosaccharomyces pombe: studied in [Nagy 1977]
Substrates and products in Schizosaccharomyces pombe: adenine + 5-phospho-alpha-D-ribose 1-diphosphate -> AMP + diphosphate [Nagy 1977]
Metals and ions in Schizosaccharomyces pombe: Mg2+ (absolute requirement) [Nagy 1977]; Mg2+ (maximal activity at 1-2 mM) [Nagy 1977]
Inhibitors (-) in Schizosaccharomyces pombe: ADP [Nagy 1977]; AMP [Nagy 1977]; ATP [Nagy 1977]; CTP [Nagy 1977]; dAMP [Nagy 1977]; dATP [Nagy 1977]; diphosphate (at 20 mM) [Nagy 1977]; GDP (slightly at 5 mM) [Nagy 1977]; GMP (slightly at 5 mM) [Nagy 1977]; GTP (slightly at 5 mM) [Nagy 1977]; Mg2+ (inhibitory effects are noncompetitive against 5-phosphoribose 1-diphosphate) [Nagy 1977]; mechanism of product inhibition; no inhibition by GMP, XMP, UMP, CMP, and CDP [Nagy 1977]; UDP (slightly) [Nagy 1977]
KM in Schizosaccharomyces pombe: 0.032 mM for 5-phospho-alpha-D-ribose 1-diphosphate [Nagy 1977]; 0.069 mM for adenine [Nagy 1977]
Specific activity in Schizosaccharomyces pombe: 18 µmol/min/mg [Nagy 1977]
Molecular weight in Schizosaccharomyces pombe: 44000 Da (gel filtration, 2 forms: 44000 Da and 50000 Da, in presence of 5 mM MgCl2 dissociation into a single form of apparent MW 30000) [Nagy 1977]; 50000 Da (gel filtration, 2 forms: 44000 Da and 50000 Da, in presence of 5 mM MgCl2 dissociation into a single form of apparent MW 30000) [Nagy 1977]
pH optimum in Schizosaccharomyces pombe: 7.5 (two zones of pH-optima at pH 7.5 and pH 8.5) [Nagy 1977]; 8.5 (two zones of pH-optima at pH 7.5 and 8.5) [Nagy 1977]
Temperature optimum in Schizosaccharomyces pombe: 37 °C (assay at) [Nagy 1977]
Thermal stability in Schizosaccharomyces pombe: 60 °C (10 min, stable in presence of 10 mM AMP) [Nagy 1977]
Storage in Schizosaccharomyces pombe: -20°C, purified enzyme, 6 mM 5-phospho-alpha-D-ribose 1-diphosphate, 2 mM MgCl2, stable for at least a month [Nagy 1977]

Protein in Artemia sp.: studied in [Montero 1991]
Substrates and products in Artemia sp.: adenine + 5-phospho-alpha-D-ribose 1-diphosphate -> AMP + diphosphate [Montero 1991]
Metals and ions in Artemia sp.: Ca2+ (inhibition) [Montero 1991]; Mg2+ (required) [Montero 1991]; Mg2+ (0.15-0.18 mM) [Montero 1991]; Mn2+ (Km: 0.04-0.05) [Montero 1991]; Mn2+ (activity depends on presence of divalent cations, Mn2+ or Mg2+ activates) [Montero 1991]; Zn2+ (activates, Km: 0.045-0.05 mM) [Montero 1991]
Inhibitors (-) in Artemia sp.: AMP (competitive against 5-phospho-alpha-D-ribose 1-diphosphate) [Montero 1991]; Ba2+ [Montero 1991]; Ca2+ (strong) [Montero 1991]; guanine (noncompetitive against 5-phosphoribose 1-diphosphate) [Montero 1991]
KM in Artemia sp.: 0.002 mM for adenine [Montero 1991]; 0.03 mM for 5-phospho-alpha-D-ribose 1-diphosphate [Montero 1991]
Specific activity in Artemia sp.: 14.2 µmol/min/mg (purified enzyme) [Montero 1991]
Localisation in Artemia sp.: cytosol [Montero 1991]
Source tissue in Artemia sp.: cyst [Montero 1991]; nauplius [Montero 1991]
Subunits in Artemia sp.: dimer (2 * 15000, SDS-PAGE) [Montero 1991]
Molecular weight in Artemia sp.: 15000 Da (2 * 15000, SDS-PAGE) [Montero 1991]; 28000 Da (gel filtration) [Montero 1991]
pH optimum in Artemia sp.: 8-9 [Montero 1991]
Temperature optimum in Artemia sp.: 37 °C (assay at) [Montero 1991]

Protein in Schistosoma mansoni: G4VQJ4 [Zeraik 2017]
Natural substrates and products in Schistosoma mansoni: adenine + 5-phospho-alpha-D-ribose 1-diphosphate <=> AMP + diphosphate [Zeraik 2017]
Metals and ions in Schistosoma mansoni: Mg2+ (required) [Zeraik 2017]
KM in Schistosoma mansoni: thermodynamic and kinetic parameters of the condensation reaction by SmAPRT1, Michaelis-Menten kinetics, overview [Zeraik 2017]; 0.0099 mM for adenine (recombinant enzyme, pH 8.0, 25°C) [Zeraik 2017]; 0.0406 mM for 5-phospho-alpha-D-ribose 1-diphosphate (recombinant enzyme, pH 8.0, 25°C) [Zeraik 2017]
kcat in Schistosoma mansoni: 0.47 s-1 for adenine (recombinant enzyme, pH 8.0, 25°C) [Zeraik 2017]; 0.63 s-1 for 5-phospho-alpha-D-ribose 1-diphosphate (recombinant enzyme, pH 8.0, 25°C) [Zeraik 2017]
kcat/KM in Schistosoma mansoni: 15.52 mM-1 s-1 for 5-phospho-alpha-D-ribose 1-diphosphate (recombinant enzyme, pH 8.0, 25°C) [Zeraik 2017]; 47.47 mM-1 s-1 for adenine (recombinant enzyme, pH 8.0, 25°C) [Zeraik 2017]
Function in Schistosoma mansoni: evolution (three putative APRT isoforms are described in the genome of Schistosoma mansoni, namely, Smp_054360, Smp_054410, and Smp_151260, which are referred to as SmAPRT 1, 2 and 3, respectively. Phylogenetic analysis reveals that APRT exists in multiple copies originating from gene duplications at the base of the Schistosoma genus) [Zeraik 2017]; physiological function (Schistosoma mansoni depends upon the purine salvage pathway to obtain purine nucleotides. Therefore, enzymes from this pathway are essential for parasite survival, e.g. the adenine phosphoribosyltransferase (APRT) enzyme, which catalyzes the condensation reaction between adenine and PRPP (5-phosphoribosyldiphosphate) to produce AMP and PPi) [Zeraik 2017]
Source tissue in Schistosoma mansoni: gonad (female, mature) [Zeraik 2017]; the adenine phosphoribosyltransferase isozyme SmAPRT1 is preferentially expressed in mature female gonads and vitelaria. SmAPRT1 is catalytically active, and whole-mount in situ hybridization studies indicate that the transcripts of this protein are concentrated in the posterior region of the ovary and vitellaria of female adult worms [Zeraik 2017]; vitellarium [Zeraik 2017]
pH optimum in Schistosoma mansoni: 8 (assay at) [Zeraik 2017]
Temperature optimum in Schistosoma mansoni: 25 °C (assay at) [Zeraik 2017]
Cloning in Schistosoma mansoni: gene Smp_054360, phylogenetic analysis, APRT exists in multiple copies originating from gene duplications at the base of the Schistosoma genus, recombinant expression of His-tagged isozyme SmAPRT1 in Escherichia coli strain BL21(DE3) [Zeraik 2017]
Purification in Schistosoma mansoni: recombinant His-tagged isozyme SmAPRT1 from Escherichia coli strain BL21(DE3) by nickel affinity chromatography, gel filtration, tag cleavage by thrombin, and again gel filtration [Zeraik 2017]
Names used in Schistosoma mansoni: APRT [Zeraik 2017]; SmAPRT1 [Zeraik 2017]; Smp_054360 [Zeraik 2017]

References:
[Hochstadt 1978] Hochstadt, J. Adenine phosphoribosyltransferase from Escherichia coli (1978), Methods Enzymol., 51, 558-567.
[Groth 1978] Groth, D.P.; Young, L.G.; Kenimer, J.G. Adenine phosphoribosyltransferase from rat liver (1978), Methods Enzymol., 51, 574-580.
[Chen 1982] Chen, C.M.; Melitz, D.K.; Clough, F.W. Metabolism of cytokinin: phosphoribosylation of cytokinin bases by adenine phosphoribosyltransferase from wheat germ (1982), Arch. Biochem. Biophys., 214, 634-641.
[Sin 1972] Sin, I.L.; Finch, L.R. Adenine phosphoribosyltransferase in Mycoplasma mycoides and Escherichia coli (1972), J. Bacteriol., 112, 439-444.
[Kenimer 1975] Kenimer, J.G.; Young, L.G.; Groth, D.P. Purification and properties of rat liver adenine phosphoribosyltransferase (1975), Biochim. Biophys. Acta, 384, 87-101.
[Nagy 1977] Nagy, M.; Ribet, A.M. Purification and comparative study of adenine and guanine phosphoribosyltransferases from Schizosaccharomyces pombe (1977), Eur. J. Biochem., 77, 77-85.
[Montero 1991] Montero, C.; Llorente, P. Artemia purine phosphoribosyltransferases. Purification and characterization (1991), Biochem. J., 275, 327-334.
[Gallois 1996] Gallois, R.; Prevot, J.C.; Clement, A.; Jacob, J.L. Purification and characterization of an adenine phosphoribosyltransferase from rubber tree latex. Physiological implications (1996), Plant Physiol. Biochem., 34, 527-537.
[Sarver 2002] Sarver, A.E.; Wang, C.C. The adenine phosphoribosyltransferase from Giardia lamblia has a unique reaction mechanism and unusual substrate binding properties (2002), J. Biol. Chem., 277, 39973-39980.
[Shi 2002] Shi, W.; Sarver, A.E.; Wang, C.C.; Tanaka, K.S.; Almo, S.C.; Schramm, V.L. Closed site complexes of adenine phosphoribosyltransferase from Giardia lamblia reveal a mechanism of ribosyl migration (2002), J. Biol. Chem., 277, 39981-39988.
[Alfonzo-Garcia 1994] Alfonzo-Garcia, J.; Sahota, A.; Taylor, M.W. Characterization of the adenine phosphoribosyltransferase from Saccharomyces cerevisiae (1994), Adv. Exp. Med. Biol., 370, 627-630.
[Xing 2005] Xing, Q.; Ru, Z.; Li, J.; Zhou, C.; Jin, D.; Sun, Y.; Wang, B. Cloning a second form of adenine phosphoribosyl transferase gene (TaAPT2) from wheat and analysis of its association with thermo-sensitive genic male sterility (TGMS) (2005), Plant Sci., 169, 37-45.
[Baranowska-Bosiacka 2009] Baranowska-Bosiacka, I.; Dziedziejko, V.; Safranow, K.; Gutowska, I.; Marchlewicz, M.; Dolegowska, B.; Rac, M.E.; Wiszniewska, B.; Chlubek, D. Inhibition of erythrocyte phosphoribosyltransferases (APRT and HPRT) by Pb2+: a potential mechanism of lead toxicity (2009), Toxicology, 259, 77-83.
[Hansen 2014] Hansen, M.R.; Jensen, K.S.; Rasmussen, M.S.; Christoffersen, S.; Kadziola, A.; Jensen, K.F. Specificities and pH profiles of adenine and hypoxanthine-guanine-xanthine phosphoribosyltransferases (nucleotide synthases) of the thermoacidophile archaeon Sulfolobus solfataricus (2014), Extremophiles, 18, 179-187.
[Jensen 2015] Jensen, K.F.; Hansen, M.R.; Jensen, K.S.; Christoffersen, S.; Poulsen, J.C.; Molgaard, A.; Kadziola, A. Adenine phosphoribosyltransferase from Sulfolobus solfataricus is an enzyme with unusual kinetic properties and a crystal structure that suggests it evolved from a 6-oxopurine phosphoribosyltransferase (2015), Biochemistry, 54, 2323-2334.
[Harris 2018] Harris, L.D.; Harijan, R.K.; Ducati, R.G.; Evans, G.B.; Hirsch, B.M.; Schramm, V.L. Synthesis of bis-phosphate iminoaltritol enantiomers and structural characterization with adenine phosphoribosyltransferase (2018), ACS Chem. Biol., 13, 152-160 .
[Zeraik 2017] Zeraik, A.E.; Balasco Serrao, V.H.; Romanello, L.; Torini, J.R.; Cassago, A.; DeMarco, R.; Pereira, H.D. Schistosoma mansoni displays an adenine phosphoribosyltransferase preferentially expressed in mature female gonads and vitelaria (2017), Mol. Biochem. Parasitol., 214, 82-86 .